Organism: Staphylococcus aureus (strain Mu3 / ATCC 700698)

Member: GTP 3',8-cyclase, gene moaA (SAHV_2252), UniProt A7X5J1, EC 4.1.99.22
  GTP + AH2 + S-adenosyl-L-methionine = (8S)-3',8-cyclo-7,8-dihydroguanosine 5'-triphosphate + 5'-deoxyadenosine + L-methionine + A + H(+) [RHEA:49576]
  Cofactors: [4Fe-4S] cluster
  Evidence for the pathway: by sequence model
Member: Cyclic pyranopterin monophosphate synthase, gene moaC (SAHV_2258), UniProt A7X5J9, EC 4.6.1.17
  (8S)-3',8-cyclo-7,8-dihydroguanosine 5'-triphosphate = cyclic pyranopterin phosphate + diphosphate [RHEA:49580]
  Function: Catalyzes the conversion of (8S)-3',8-cyclo-7,8-dihydroguanosine 5'-triphosphate to cyclic pyranopterin monophosphate (cPMP).
  Evidence for the pathway: by sequence model

Pathway: molybdopterin biosynthesis (cofactor biosynthesis) in Staphylococcus aureus (strain Mu3 / ATCC 700698).
